L-proline biosynthesis in Solanum lycopersicum (Tomato) (Lycopersicon esculentum)

Class: Amino-acid biosynthesis

Sub-pathway: L-glutamate 5-semialdehyde from L-glutamate
Step 1 of 2: Delta-1-pyrroline-5-carboxylate synthase, gene PRO2, UniProt Q96480, EC 2.7.2.11, 1.2.1.41
  L-glutamate + ATP = L-glutamyl 5-phosphate + ADP [RHEA:14877]
  L-glutamate 5-semialdehyde + phosphate + NADP(+) = L-glutamyl 5-phosphate + NADPH + H(+) [RHEA:19541]
  Regulation: Feedback regulated by proline.
Step 2 of 2: Delta-1-pyrroline-5-carboxylate synthase, gene PRO2, UniProt Q96480, EC 2.7.2.11, 1.2.1.41
  L-glutamate + ATP = L-glutamyl 5-phosphate + ADP [RHEA:14877]
  L-glutamate 5-semialdehyde + phosphate + NADP(+) = L-glutamyl 5-phosphate + NADPH + H(+) [RHEA:19541]
  Regulation: Feedback regulated by proline.
